Regulon: MleR regulon
Species: Pediococcus pentosaceus ATCC 25745
Database: RegPrecise 3
Biological process: Malate utilization
Effector: L-malate
Regulator family: LysR
Regulator locus tag: PEPE_1618
Regulog: MleR - Lactobacillaceae
Regulator type: Transcription factor
Regulation mode: activator
Size: 3 genes in 2 operons
Method: comparative genomics reconstruction; positions are relative to the first gene's start codon

Regulated operons:
- mleR. Site: TATAAATATTTTTTATA at -61 (score 6). Genes: mleR (PEPE_1618): Malate utilization transcrtional regulator MleR, LysR family.
- mleS-mleP. Site: TATAAAAAATATTTATA at -91 (score 6). Genes: mleS (PEPE_1617): Malolactic enzyme; mleP (PEPE_1616): L-malate permease.
